Pathway figure: Metabolic Engineering of Escherichia coli for Methyl Parathion Degradation
Paper: Metabolic Engineering of Escherichia coli for Methyl Parathion Degradation. Jing Xu, et al. Front Microbiol. 2022;13:679126. PMC8874220, F1

Caption: Engineered biodegradation pathway for methyl parathion. Organophosphate hydrolase (Opd) from Flavobacterium sp. ATCC 27551 initially hydrolyzed the methyl parathion (MP) into two major intermediate products, 4-nitrophenol (PNP) and dimethylphosphate (DMP). PNP was further converted to β-ketoadipate under the catalysis of five enzymes (encoded by pnpA–pnpE) from Pseudomonas putida. The solid arrows show enzyme actions as designed, and the dotted arrows show spontaneous reactions in bacteria.
